EBNA1BP2 (EBNA1 binding protein 2)
Signalling relations curated in SPIKE. Organism: Homo sapiens.

- Interacts with: LYAR (IP) [PMID 17353931]; CNBP (Y2H) [PMID 17145710, 17353931]; UBE2C (Y2H) [PMID 19549727]